Glycolysis in Helicobacter pylori (strain J99 / ATCC 700824) (Campylobacter pylori J99)

Class: Carbohydrate degradation

Sub-pathway: D-glyceraldehyde 3-phosphate and glycerone phosphate from D-glucose
Step 2 of 4: Glucose-6-phosphate isomerase, gene pgi (jhp_1093), UniProt Q9ZK49, EC 5.3.1.9
  alpha-D-glucose 6-phosphate = beta-D-fructose 6-phosphate [RHEA:11816]
  Location: Cytoplasm
  Function: Catalyzes the reversible isomerization of glucose-6-phosphate to fructose-6-phosphate.
  Evidence for the pathway: by sequence model
Step 4 of 4: Fructose-bisphosphate aldolase, gene fba (jhp_0162), UniProt Q9ZMQ6, EC 4.1.2.13
  beta-D-fructose 1,6-bisphosphate = D-glyceraldehyde 3-phosphate + dihydroxyacetone phosphate [RHEA:14729]
  Cofactors: Zn(2+)
  Function: Catalyzes the aldol condensation of dihydroxyacetone phosphate (DHAP or glycerone-phosphate) with glyceraldehyde 3-phosphate (G3P) to form fructose 1,6-bisphosphate (FBP) in gluconeogenesis and the reverse reaction in glycolysis.

Sub-pathway: D-glyceraldehyde 3-phosphate from glycerone phosphate
Step 1 of 1: Triosephosphate isomerase, gene tpiA (jhp_0180), UniProt Q9ZMN8, EC 5.3.1.1
  D-glyceraldehyde 3-phosphate = dihydroxyacetone phosphate [RHEA:18585]
  Location: Cytoplasm
  Evidence for the pathway: by sequence model

Sub-pathway: pyruvate from D-glyceraldehyde 3-phosphate
Step 1 of 5: Glyceraldehyde-3-phosphate dehydrogenase, gene gapA (jhp_0855), UniProt Q9ZKT0, EC 1.2.1.12
  D-glyceraldehyde 3-phosphate + phosphate + NAD(+) = (2R)-3-phospho-glyceroyl phosphate + NADH + H(+) [RHEA:10300]
  Location: Cytoplasm
  Evidence for the pathway: curator inference
Step 2 of 5: Phosphoglycerate kinase, gene pgk (jhp_1264), UniProt Q9ZJP1, EC 2.7.2.3
  (2R)-3-phosphoglycerate + ATP = (2R)-3-phospho-glyceroyl phosphate + ADP [RHEA:14801]
  Location: Cytoplasm
Step 3 of 5: 2,3-bisphosphoglycerate-independent phosphoglycerate mutase, gene gpmI (jhp_0908), UniProt Q9ZKM7, EC 5.4.2.12
  (2R)-2-phosphoglycerate = (2R)-3-phosphoglycerate [RHEA:15901]
  Cofactors: Mn(2+)
  Evidence for the pathway: by sequence model
Step 4 of 5: Enolase, gene eno (jhp_0142), UniProt Q9ZMS6, EC 4.2.1.11
  (2R)-2-phosphoglycerate = phosphoenolpyruvate + H2O [RHEA:10164]
  Cofactors: Mg(2+)
  Location: Cytoplasm. Secreted. Cell surface
  Evidence for the pathway: by sequence model
